Phosphatidylinositol phosphate metabolism in Homo sapiens
Subsystem of Recon 2, a genome-scale metabolic model of Homo sapiens, version 2.04. It holds 63 reactions and 44 genes.

1. GlcN-acylPI mannosyltransferase, endoplasmic reticulum
   0.1 Dolichyl phosphate D-mannose, human liver homolog + glucosaminyl-acylphosphatidylinositol → 0.1 dolichyl phosphate(2-) + H+ + mannosyl-glucosaminyl-acylphosphatidylinositiol (H2)  (endoplasmic reticulum)
   Genes: (PIGM) and (PIGX)
   Evidence: PMID 11226175, 15635094

2. H2 phosphoethanolaminyl transferase, endoplasmic reticulum
   mannosyl-glucosaminyl-acylphosphatidylinositiol (H2) + phosphatidylethanolamine → diglyceride + phosphoethanolaminyl-mannosyl-glucosylaminyl-acylphosphatidylinositol (H5)  (endoplasmic reticulum)
   Genes: (PIGN) or (PIGN)
   Evidence: PMID 10574991

3. H5 mannosyltransferase, endoplasmic reticulum
   0.1 Dolichyl phosphate D-mannose, human liver homolog + phosphoethanolaminyl-mannosyl-glucosylaminyl-acylphosphatidylinositol (H5) → (mannosyl),(phosphoethanolaminyl)-mannosyl-glucosylaminyl-acylphosphatidylinositol (B) + 0.1 dolichyl phosphate(2-) + H+  (endoplasmic reticulum)
   Genes: PIGV
   Evidence: PMID 15623507

4. B mannosyltransferase, endoplasmic reticulum
   0.1 Dolichyl phosphate D-mannose, human liver homolog + (mannosyl),(phosphoethanolaminyl)-mannosyl-glucosylaminyl-acylphosphatidylinositol (B) → 0.1 dolichyl phosphate(2-) + H+ + (dimannosyl),(phosphoethanolaminyl)-mannosyl-glucosylaminyl-acylphosphatidylinositol (H6)  (endoplasmic reticulum)
   Genes: PIGB
   Evidence: PMID 8861954

5. H6 phosphoethanolaminyl transferase, endoplasmic reticulum
   (dimannosyl),(phosphoethanolaminyl)-mannosyl-glucosylaminyl-acylphosphatidylinositol (H6) + phosphatidylethanolamine → diglyceride + (phosphoethanolaminyl-dimannosyl),(phosphoethanolaminyl)-mannosyl-glucosaminyl-acylphosphatidylinositol (H7)  (endoplasmic reticulum)
   Genes: (PIGO) and (PIGF) or (PIGO) and (PIGF) or (PIGF) and (PIGO) or (PIGO) and (PIGF)
   Evidence: PMID 10781593, 8463218

6. H7 phosphoethanolaminyl transferase, endoplasmic reticulum
   phosphatidylethanolamine + (phosphoethanolaminyl-dimannosyl),(phosphoethanolaminyl)-mannosyl-glucosaminyl-acylphosphatidylinositol (H7) → diglyceride + {[PE-Man-],[PE-]Man},{PE-}Man-GlcN-acylPI  (endoplasmic reticulum)
   Genes: (PIGF) and (PIGG) or (PIGF) and (PIGG)
   Evidence: PMID 15632136

7. H8 mannosyltransferase, endoplasmic reticulum
   0.1 Dolichyl phosphate D-mannose, human liver homolog + {[PE-Man-],[PE-]Man},{PE-}Man-GlcN-acylPI → 0.1 dolichyl phosphate(2-) + H+ + mannosyl-3-(phosphoethanolaminyl-mannosyl)-glucosaminyl-acylphosphatidylinositol (M4A)  (endoplasmic reticulum)
   Genes: PIGZ
   Evidence: PMID 15208306

8. H8 mannosyltransferase, endoplasmic reticulum
   0.1 Dolichyl phosphate D-mannose, human liver homolog + {[PE-Man-],[PE-]Man},{PE-}Man-GlcN-acylPI → 0.1 dolichyl phosphate(2-) + H+ + 10fthf5glu  (endoplasmic reticulum)
   Genes: PIGZ
   Evidence: PMID 15208306 Closed in the default model.

9. H8 transamidase, endoplasmic reticulum
   {[PE-Man-],[PE-]Man},{PE-}Man-GlcN-acylPI + glycophosphatidylinositol (GPI)-anchored protein precursor → glycophosphatidylinositol (GPI) signal sequence (C-terminal peptide) + {[(Prot-PE-Man),(PE)-Man],[PE]}-Man-GlcN-acylPI  (endoplasmic reticulum)
   Genes: (PIGK) and (GPAA1) and (PIGU) and (PIGS) and (PIGT)
   Evidence: PMID 10727241, 11483512, 12802054, 15632136, 9356492, 9468317
   Note: EC 2.6.-.- NCD

10. glycophosphatidylinositol (GPI) deacylase, endoplasmic reticulum
   H2O + {[(Prot-PE-Man),(PE)-Man],[PE]}-Man-GlcN-acylPI → H+ + deacylated-glycophosphatidylinositol (GPI)-anchored protein + Hexadecanoate (n-C16:0)  (endoplasmic reticulum)
   Genes: PGAP1
   Evidence: PMID 14734546

11. H7 mannosyltransferase, endoplasmic reticulum
   0.1 Dolichyl phosphate D-mannose, human liver homolog + (phosphoethanolaminyl-dimannosyl),(phosphoethanolaminyl)-mannosyl-glucosaminyl-acylphosphatidylinositol (H7) → 0.1 dolichyl phosphate(2-) + H+ + ({[(mannosyl),(phosphoethanolaminyl)]-dimannosyl},{phosphoethanolaminyl})-mannosyl-glucosaminyl-acylphosphatidylinositol (M4B)  (endoplasmic reticulum)
   Genes: PIGZ
   Evidence: PMID 15208306

12. M4B phosphoethanolaminyl transferase, endoplasmic reticulum
   phosphatidylethanolamine + ({[(mannosyl),(phosphoethanolaminyl)]-dimannosyl},{phosphoethanolaminyl})-mannosyl-glucosaminyl-acylphosphatidylinositol (M4B) → diglyceride + mannosyl-3-(phosphoethanolaminyl-mannosyl)-glucosaminyl-acylphosphatidylinositol (M4A))  (endoplasmic reticulum)
   Genes: (PIGF) and (PIGG) or (PIGF) and (PIGG)
   Evidence: PMID 15208306, 15632136

13. M4A transamidase, endoplasmic reticulum
   glycophosphatidylinositol (GPI)-anchored protein precursor + mannosyl-3-(phosphoethanolaminyl-mannosyl)-glucosaminyl-acylphosphatidylinositol (M4A)) → glycophosphatidylinositol (GPI) signal sequence (C-terminal peptide) + mannosyl-3-(phosphoethanolaminyl-mannosyl)-glucosaminyl-acylphosphatidylinositol-Protein (M4A)  (endoplasmic reticulum)
   Genes: (PIGK) and (GPAA1) and (PIGU) and (PIGS)
   Evidence: PMID 10727241, 11483512, 12802054, 15208306, 9356492, 9468317
   Note: EC 2.6.-.- NCD

14. M4B transamidase, endoplasmic reticulum
   ({[(mannosyl),(phosphoethanolaminyl)]-dimannosyl},{phosphoethanolaminyl})-mannosyl-glucosaminyl-acylphosphatidylinositol (M4B) + glycophosphatidylinositol (GPI)-anchored protein precursor → glycophosphatidylinositol (GPI) signal sequence (C-terminal peptide) + ({[(mannosyl),(phosphoethanolaminyl)]-dimannosyl},{phosphoethanolaminyl})-mannosyl-glucosaminyl-acylphosphatidylinositol-Protein (M4B)  (endoplasmic reticulum)
   Genes: (PIGK) and (PIGU) and (GPAA1) and (PIGS) and (PIGT)
   Evidence: PMID 10727241, 11483512, 12802054, 15208306, 9356492, 9468317
   Note: EC 2.6.-.- NCD

15. H7 mannosyltransferase, endoplasmic reticulum
   0.1 Dolichyl phosphate D-mannose, human uterine homolog + (phosphoethanolaminyl-dimannosyl),(phosphoethanolaminyl)-mannosyl-glucosaminyl-acylphosphatidylinositol (H7) → H+ + 0.1 dolichyl phosphate(2-) + ({[(mannosyl),(phosphoethanolaminyl)]-dimannosyl},{phosphoethanolaminyl})-mannosyl-glucosaminyl-acylphosphatidylinositol (M4B)  (endoplasmic reticulum)
   Genes: PIGZ
   Evidence: PMID 15208306

16. H7' transamidase, endoplasmic reticulum
   (phosphoethanolaminyl-dimannosyl),(phosphoethanolaminyl)-mannosyl-glucosaminyl-acylphosphatidylinositol (H7) + glycophosphatidylinositol (GPI)-anchored protein precursor → glycophosphatidylinositol (GPI) signal sequence (C-terminal peptide) + (phosphoethanolaminyl-dimannosyl),(phosphoethanolaminyl)-mannosyl-glucosaminyl-acylphosphatidylinositol  (endoplasmic reticulum)
   Genes: PIGK and GPAA1 and PIGU and PIGS and PIGT
   Evidence: PMID 10727241, 11483512, 12802054, 15632136, 9356492, 9468317
   Note: EC 2.6.-.- NCD

17. glycophosphatidylinositol (GPI) deacylase, endoplasmic reticulum
   H2O + (phosphoethanolaminyl-dimannosyl),(phosphoethanolaminyl)-mannosyl-glucosaminyl-acylphosphatidylinositol → H+ + deacylated-(phosphoethanolaminyl-dimannosyl),(phosphoethanolaminyl)-mannosyl-glucosaminyl-acylphosphatidylinositol + Hexadecanoate (n-C16:0)  (endoplasmic reticulum)
   Genes: PGAP1
   Evidence: PMID 14734546

18. H6 mannosyltransferase, endoplasmic reticulum
   0.1 Dolichyl phosphate D-mannose, human liver homolog + (dimannosyl),(phosphoethanolaminyl)-mannosyl-glucosylaminyl-acylphosphatidylinositol (H6) → 0.1 dolichyl phosphate(2-) + H+ + (trimannosyl),(phosphoethanolaminyl)-mannosyl-glucosaminyl-acylphosphatidylinositol (M4C)  (endoplasmic reticulum)
   Genes: PIGZ
   Evidence: PMID 15208306

19. M4C phosphoethanolaminyl transferase, endoplasmic reticulum
   phosphatidylethanolamine + (trimannosyl),(phosphoethanolaminyl)-mannosyl-glucosaminyl-acylphosphatidylinositol (M4C) → diglyceride + ({[(mannosyl),(phosphoethanolaminyl)]-dimannosyl},{phosphoethanolaminyl})-mannosyl-glucosaminyl-acylphosphatidylinositol (M4B)  (endoplasmic reticulum)
   Genes: (PIGO) and (PIGF) or (PIGF) and (PIGO) or (PIGO) and (PIGF) or (PIGO) and (PIGF)
   Evidence: PMID 15208306, 15632136

20. H6 mannosyltransferase, endoplasmic reticulum
   (dimannosyl),(phosphoethanolaminyl)-mannosyl-glucosylaminyl-acylphosphatidylinositol (H6) + 0.1 Dolichyl phosphate D-mannose, human uterine homolog → H+ + 0.1 dolichyl phosphate(2-) + (trimannosyl),(phosphoethanolaminyl)-mannosyl-glucosaminyl-acylphosphatidylinositol (M4C)  (endoplasmic reticulum)
   Genes: PIGZ
   Evidence: PMID 15208306

21. B mannosyltransferase, endoplasmic reticulum
   (mannosyl),(phosphoethanolaminyl)-mannosyl-glucosylaminyl-acylphosphatidylinositol (B) + 0.1 Dolichyl phosphate D-mannose, human uterine homolog → H+ + (dimannosyl),(phosphoethanolaminyl)-mannosyl-glucosylaminyl-acylphosphatidylinositol (H6) + 0.1 dolichyl phosphate(2-)  (endoplasmic reticulum)
   Genes: PIGB
   Evidence: PMID 8861954

22. H5 mannosyltransferase, endoplasmic reticulum
   0.1 Dolichyl phosphate D-mannose, human uterine homolog + phosphoethanolaminyl-mannosyl-glucosylaminyl-acylphosphatidylinositol (H5) → (mannosyl),(phosphoethanolaminyl)-mannosyl-glucosylaminyl-acylphosphatidylinositol (B) + H+ + 0.1 dolichyl phosphate(2-)  (endoplasmic reticulum)
   Genes: PIGV
   Evidence: PMID 15623507

23. H2 mannosyltransferase, endoplasmic reticulum
   0.1 Dolichyl phosphate D-mannose, human liver homolog + mannosyl-glucosaminyl-acylphosphatidylinositiol (H2) → 0.1 dolichyl phosphate(2-) + H+ + dimannosyl-glucosaminyl-acylphosphatidylinositol (H3)  (endoplasmic reticulum)
   Genes: PIGV
   Evidence: PMID 15623507

24. H3 phosphoethanolaminyl transferase, endoplasmic reticulum
   phosphatidylethanolamine + dimannosyl-glucosaminyl-acylphosphatidylinositol (H3) → (mannosyl),(phosphoethanolaminyl)-mannosyl-glucosylaminyl-acylphosphatidylinositol (B) + diglyceride  (endoplasmic reticulum)
   Genes: (PIGN) or (PIGN)
   Evidence: PMID 10574991

25. H3 mannosyltransferase, endoplasmic reticulum
   0.1 Dolichyl phosphate D-mannose, human liver homolog + dimannosyl-glucosaminyl-acylphosphatidylinositol (H3) → 0.1 dolichyl phosphate(2-) + H+ + trimannosyl-glucosaminyl-acylphosphatidylinositol (H4)  (endoplasmic reticulum)
   Genes: PIGB
   Evidence: PMID 8861954

26. H4 phosphoethanolaminyl transferase, endoplasmic reticulum
   phosphatidylethanolamine + trimannosyl-glucosaminyl-acylphosphatidylinositol (H4) → diglyceride + phosphoethanolaminyl-trimannosyl-glucosaminyl-acylphosphatidylinositol (H6')  (endoplasmic reticulum)
   Genes: (PIGO) and (PIGF) or (PIGO) and (PIGF) or (PIGF) and (PIGO) or (PIGO) and (PIGF)
   Evidence: PMID 10781593, 8463218

27. H6' phosphoethanolaminyl transferase, endoplasmic reticulum
   phosphatidylethanolamine + phosphoethanolaminyl-trimannosyl-glucosaminyl-acylphosphatidylinositol (H6') → diglyceride + (phosphoethanolaminyl-mannosyl),(phosphoethanolaminyl)-dimannosyl-glucosaminyl-acylphosphatidylinositol (H7')  (endoplasmic reticulum)
   Genes: PIGF and PIGG or PIGF and PIGG
   Evidence: PMID 15632136

28. H7' phosphoethanolaminyl transferase, endoplasmic reticulum
   phosphatidylethanolamine + (phosphoethanolaminyl-mannosyl),(phosphoethanolaminyl)-dimannosyl-glucosaminyl-acylphosphatidylinositol (H7') → diglyceride + {[PE-Man-],[PE-]Man},{PE-}Man-GlcN-acylPI  (endoplasmic reticulum)
   Genes: PIGN or PIGN
   Evidence: PMID 10574991

29. H6' phosphoethanolaminyl transferase, endoplasmic reticulum
   phosphatidylethanolamine + phosphoethanolaminyl-trimannosyl-glucosaminyl-acylphosphatidylinositol (H6') → diglyceride + (phosphoethanolaminyl-dimannosyl),(phosphoethanolaminyl)-mannosyl-glucosaminyl-acylphosphatidylinositol (H7)  (endoplasmic reticulum)
   Genes: PIGN or PIGN
   Evidence: PMID 10574991

30. H4 phosphoethanolaminyl transferase, endoplasmic reticulum
   phosphatidylethanolamine + trimannosyl-glucosaminyl-acylphosphatidylinositol (H4) → (dimannosyl),(phosphoethanolaminyl)-mannosyl-glucosylaminyl-acylphosphatidylinositol (H6) + diglyceride  (endoplasmic reticulum)
   Genes: (PIGN) or (PIGN)
   Evidence: PMID 10574991

31. H3 mannosyltransferase, endoplasmic reticulum
   0.1 Dolichyl phosphate D-mannose, human uterine homolog + dimannosyl-glucosaminyl-acylphosphatidylinositol (H3) → H+ + 0.1 dolichyl phosphate(2-) + trimannosyl-glucosaminyl-acylphosphatidylinositol (H4)  (endoplasmic reticulum)
   Genes: PIGB
   Evidence: PMID 8861954

32. H2 mannosyltransferase, endoplasmic reticulum
   0.1 Dolichyl phosphate D-mannose, human uterine homolog + mannosyl-glucosaminyl-acylphosphatidylinositiol (H2) → H+ + 0.1 dolichyl phosphate(2-) + dimannosyl-glucosaminyl-acylphosphatidylinositol (H3)  (endoplasmic reticulum)
   Genes: PIGV
   Evidence: PMID 15623507

33. GlcN-acylPI mannosyltransferase, endoplasmic reticulum
   0.1 Dolichyl phosphate D-mannose, human uterine homolog + glucosaminyl-acylphosphatidylinositol → H+ + 0.1 dolichyl phosphate(2-) + mannosyl-glucosaminyl-acylphosphatidylinositiol (H2)  (endoplasmic reticulum)
   Genes: (PIGM) and (PIGX)
   Evidence: PMID 11226175, 15635094

34. RE1441, EC 2.7.1.68
   1-phosphatidyl-1D-myo-inositol(1-) + ATP ⇌ H+ + 1-phosphatidyl-1D-myo-inositol 5-phosphate(3-) + ADP  (Golgi apparatus)
   Genes: (PIP5K1B) or (PIP5K1C) or (PIP5K1A)
   Evidence: PMID 10231032, 10358929, 11493657, 9211928

35. RE2972, EC 2.7.1.67
   ATP + 1-phosphatidyl-1D-myo-inositol 5-phosphate(3-) ⇌ H+ + ADP + phosphatidylinositol 4,5-bisphosphate  (Golgi apparatus)
   Genes: (PI4KA) or (PI4KB)
   Evidence: PMID 10358929, 11493657, 7961848, 9211928

36. RE2973, EC 2.7.1.137
   ATP + 1-phosphatidyl-1D-myo-inositol 5-phosphate(3-) ⇌ H+ + ADP + 1-phosphatidyl-1D-myo-inositol 3,5-bisphosphate(5-)  (Golgi apparatus)
   Genes: (PIK3C2A) or (PIK3C2B) or (PIK3C2G)
   Evidence: PMID 10358929, 11493657, 9043658, 9211928

37. RE2974, EC 2.7.1.68
   ATP + 1-phosphatidyl-1D-myo-inositol 3-phosphate(3-) ⇌ H+ + ADP + 1-phosphatidyl-1D-myo-inositol 3,5-bisphosphate(5-)  (Golgi apparatus)
   Genes: (PIP5K1B) or (PIP5K1C) or (PIP5K1A)
   Evidence: PMID 10231032, 10358929, 11493657, 9211928

38. RE1447, EC 3.1.3.66
   H2O + phosphatidylinositol 4,5-bisphosphate ⇌ phosphate + 1-phosphatidyl-1D-myo-inositol 5-phosphate(3-)  (nucleus)
   Evidence: PMID 11756679, 7556092, 7567999, 9295334, 9356448

39. RE1448, EC 3.1.3.67
   H2O + 1-phosphatidyl-1D-myo-inositol 5-phosphate(3-) ⇌ 1-phosphatidyl-1D-myo-inositol(1-) + phosphate  (nucleus)
   Evidence: PMID 7556092, 9367831

40. RE3272, EC 3.1.3.66
   H2O + 1-phosphatidyl-1D-myo-inositol 4-phosphate(3-) ⇌ 1-phosphatidyl-1D-myo-inositol(1-) + phosphate  (nucleus)
   Evidence: PMID 7556092

41. RE2973, EC 2.7.1.137
   ATP + 1-phosphatidyl-1D-myo-inositol 5-phosphate(3-) ⇌ H+ + ADP + 1-phosphatidyl-1D-myo-inositol 3,5-bisphosphate(5-)  (nucleus)
   Genes: (PIK3C2A) or (PIK3C2B) or (PIK3C2G)
   Evidence: PMID 10358929, 11493657, 9043658, 9211928

42. RE2974, EC 2.7.1.68
   ATP + 1-phosphatidyl-1D-myo-inositol 3-phosphate(3-) ⇌ H+ + ADP + 1-phosphatidyl-1D-myo-inositol 3,5-bisphosphate(5-)  (nucleus)
   Evidence: PMID 10231032, 10358929, 11493657, 9211928

43. RE1957, EC 2.7.1.68
   ATP + 1-phosphatidyl-1D-myo-inositol 3,5-bisphosphate(5-) ⇌ H+ + ADP + 1-phosphatidyl-1D-myo-inositol 3,4,5-trisphosphate(7-)  (Golgi apparatus)
   Genes: (PIP5K1B) or (PIP5K1C) or (PIP5K1A)
   Evidence: PMID 10231032, 10358929, 11493657, 9211928

44. RE2974, EC 2.7.1.68
   ATP + 1-phosphatidyl-1D-myo-inositol 3-phosphate(3-) ⇌ ADP + H+ + 1-phosphatidyl-1D-myo-inositol 3,5-bisphosphate(5-)  (cytosol)
   Genes: (PIP5K1B) or (PIP5K1C) or (PIP4K2A) or (PIP4K2B) or (PIP4K2C) or (PIP5K1A)
   Evidence: PMID 10231032, 10358929, 11493657, 9211928

45. RE2973, EC 2.7.1.137
   ATP + 1-phosphatidyl-1D-myo-inositol 5-phosphate(3-) ⇌ ADP + H+ + 1-phosphatidyl-1D-myo-inositol 3,5-bisphosphate(5-)  (cytosol)
   Genes: (PIK3CA) or (PIK3CB) or (PIK3CG) or (PIK3C3) or (PIK3C2A) or (PIK3C2B) or (PIK3C2G)
   Evidence: PMID 10358929, 11493657, 9043658, 9211928

46. RE2974, EC 2.7.1.68
   ATP + 1-phosphatidyl-1D-myo-inositol 3-phosphate(3-) ⇌ ADP + H+ + 1-phosphatidyl-1D-myo-inositol 3,5-bisphosphate(5-)  (endoplasmic reticulum)
   Genes: (PIP4K2A) or (PIP4K2B) or (PIP4K2C)
   Evidence: PMID 10231032, 10358929, 11493657, 9211928

47. RE2973, EC 2.7.1.137
   ATP + 1-phosphatidyl-1D-myo-inositol 5-phosphate(3-) ⇌ ADP + H+ + 1-phosphatidyl-1D-myo-inositol 3,5-bisphosphate(5-)  (endoplasmic reticulum)
   Genes: (PIK3C2A) or (PIK3C2B) or (PIK3C2G)
   Evidence: PMID 10358929, 11493657, 9043658, 9211928

48. RE3268, EC 3.1.3.67
   H2O + 1-phosphatidyl-1D-myo-inositol 3,4,5-trisphosphate(7-) → phosphate + 1D-myo-Inositol 3,4-bisphosphate  (cytosol)
   Evidence: PMID 7556092 Closed in the default model.

49. RE3269, EC 3.1.3.66
   H2O + 1-phosphatidyl-1D-myo-inositol 3,5-bisphosphate(5-) ⇌ phosphate + 1-phosphatidyl-1D-myo-inositol 5-phosphate(3-)  (cytosol)
   Genes: (MTMR3) or (MTMR3) or (MTMR3) or (MTMR2)
   Evidence: PMID 7556092
   Note: Recin 1 had irreversible version - PI35P3P - GPR from PI35P3P was added - May 2011 IT

50. RE3270
   H2O + 1-phosphatidyl-1D-myo-inositol 3-phosphate(3-) ⇌ phosphate + 1-phosphatidyl-1D-myo-inositol(1-)  (cytosol)
   Evidence: PMID 7556092
   Note: IT - fixed proton

51. phosphatidylinositol N-acetylglucosaminyltransferase, EC 2.4.1.198
   1-phosphatidyl-1D-myo-inositol(1-) + UDP-N-acetyl-alpha-D-glucosamine(2-) → H+ + UDP + 6-(N-acetyl-alpha-D-glucosaminyl)-1-phosphatidyl-1D-myo-inositol(1-)  (cytosol)
   Genes: (PIGC) and (PIGP) and (PIGH) and (PIGA) and (PIGQ) and (DPM2) or (PIGC) and (PIGP) and (PIGH) and (PIGQ) and (PIGA) and (DPM2) or (PIGP) and (PIGQ) and (PIGA) and (PIGH) and (PIGC) and (DPM2) or (PIGP) and (PIGA) and (PIGH) and (PIGQ) and (DPM2) and (PIGC) or (PIGP) and (PIGQ) and (PIGA) and (PIGH) and (PIGC) and (DPM2) or (PIGC) and (PIGP) and (PIGQ) and (PIGA) and (PIGH) and (DPM2) or (PIGP) and (PIGQ) and (PIGA) and (PIGH) and (PIGC) and (DPM2) or (PIGP) and (PIGQ) and (PIGA) and (PIGH) and (DPM2) and (PIGC) or (PIGP) and (PIGQ) and (PIGA) and (PIGH) and (PIGC) and (DPM2) or (PIGP) and (PIGA) and (PIGH) and (PIGQ) and (PIGC) and (DPM2) or (PIGP) and (PIGH) and (PIGQ) and (PIGA) and (DPM2) and (PIGC) or (PIGC) and (PIGP) and (PIGQ) and (PIGA) and (PIGH) and (DPM2) or (PIGP) and (PIGQ) and (PIGA) and (PIGH) and (DPM2) and (PIGC) or (PIGC) and (PIGP) and (PIGA) and (PIGH) and (PIGQ) and (DPM2) or (PIGP) and (PIGA) and (PIGH) and (PIGQ) and (DPM2) and (PIGC) or (PIGP) and (PIGA) and (PIGH) and (PIGQ) and (DPM2) and (PIGC) or (PIGC) and (PIGP) and (PIGQ) and (PIGA) and (PIGH) and (DPM2) or (PIGC) and (PIGP) and (PIGQ) and (PIGH) and (PIGA) and (DPM2) or (PIGC) and (PIGQ) and (PIGP) and (PIGA) and (PIGH) and (DPM2) or (PIGC) and (PIGQ) and (PIGP) and (PIGA) and (PIGH) and (DPM2) or (PIGP) and (PIGH) and (PIGA) and (PIGQ) and (DPM2) and (PIGC) or (PIGP) and (PIGA) and (PIGH) and (PIGQ) and (DPM2) and (PIGC) or (PIGC) and (PIGP) and (PIGH) and (PIGA) and (PIGQ) and (DPM2) or (PIGP) and (PIGQ) and (PIGH) and (PIGA) and (PIGC) and (DPM2) or (PIGC) and (PIGP) and (PIGQ) and (PIGH) and (PIGA) and (DPM2) or (PIGP) and (PIGQ) and (PIGA) and (PIGH) and (DPM2) and (PIGC) or (PIGC) and (PIGP) and (PIGA) and (PIGH) and (PIGQ) and (DPM2) or (PIGP) and (PIGH) and (PIGA) and (PIGQ) and (PIGC) and (DPM2) or (PIGC) and (PIGP) and (PIGA) and (PIGH) and (PIGQ) and (DPM2) or (PIGC) and (PIGP) and (PIGQ) and (PIGA) and (PIGH) and (DPM2) or (PIGC) and (PIGP) and (PIGA) and (PIGH) and (PIGQ) and (DPM2) or (PIGC) and (PIGP) and (PIGQ) and (PIGA) and (PIGH) and (DPM2) or (PIGC) and (PIGP) and (PIGA) and (PIGQ) and (PIGH) and (DPM2) or (PIGP) and (PIGA) and (PIGQ) and (PIGH) and (DPM2) and (PIGC) or (PIGP) and (PIGQ) and (PIGA) and (PIGH) and (DPM2) and (PIGC) or (PIGP) and (PIGQ) and (PIGA) and (PIGH) and (DPM2) and (PIGC) or (PIGP) and (PIGA) and (PIGH) and (PIGQ) and (PIGC) and (DPM2) or (PIGC) and (PIGP) and (PIGQ) and (PIGA) and (PIGH) and (DPM2) or (PIGP) and (PIGQ) and (PIGA) and (PIGH) and (DPM2) and (PIGC) or (PIGP) and (PIGA) and (PIGQ) and (PIGH) and (PIGC) and (DPM2) or (PIGQ) and (PIGP) and (PIGA) and (PIGH) and (PIGC) and (DPM2) or (PIGC) and (PIGQ) and (PIGP) and (PIGA) and (PIGH) and (DPM2) or (PIGP) and (PIGA) and (PIGH) and (PIGQ) and (DPM2) and (PIGC) or (PIGC) and (PIGQ) and (PIGP) and (PIGA) and (PIGH) and (DPM2) or (PIGC) and (PIGP) and (PIGQ) and (PIGA) and (PIGH) and (DPM2) or (PIGP) and (PIGA) and (PIGQ) and (PIGH) and (PIGC) and (DPM2) or (PIGC) and (PIGP) and (PIGQ) and (PIGA) and (PIGH) and (DPM2) or (PIGP) and (PIGH) and (PIGQ) and (PIGA) and (PIGC) and (DPM2) or (PIGC) and (PIGP) and (PIGQ) and (PIGA) and (PIGH) and (DPM2) or (PIGP) and (PIGC) and (PIGQ) and (PIGA) and (PIGH) and (DPM2) or (PIGP) and (PIGA) and (PIGH) and (PIGQ) and (DPM2) and (PIGC) or (PIGP) and (PIGQ) and (PIGH) and (PIGA) and (PIGC) and (DPM2) or (PIGP) and (PIGA) and (PIGH) and (PIGQ) and (DPM2) and (PIGC) or (PIGC) and (PIGP) and (PIGA) and (PIGH) and (PIGQ) and (DPM2) or (PIGQ) and (PIGP) and (PIGA) and (PIGH) and (PIGC) and (DPM2) or (PIGP) and (PIGQ) and (PIGA) and (PIGH) and (DPM2) and (PIGC) or (PIGP) and (PIGH) and (PIGA) and (PIGQ) and (DPM2) and (PIGC) or (PIGQ) and (PIGP) and (PIGA) and (PIGH) and (DPM2) and (PIGC) or (PIGC) and (PIGP) and (PIGA) and (PIGH) and (PIGQ) and (DPM2) or (PIGC) and (PIGP) and (PIGQ) and (PIGA) and (PIGH) and (DPM2) or (PIGC) and (PIGP) and (PIGA) and (PIGH) and (PIGQ) and (DPM2) or (PIGC) and (PIGP) and (PIGH) and (PIGA) and (PIGQ) and (DPM2) or (PIGC) and (PIGP) and (PIGA) and (PIGQ) and (PIGH) and (DPM2) or (PIGP) and (PIGQ) and (PIGH) and (PIGA) and (DPM2) and (PIGC) or (PIGQ) and (PIGP) and (PIGH) and (PIGA) and (PIGC) and (DPM2) or (PIGC) and (PIGP) and (PIGA) and (PIGQ) and (PIGH) and (DPM2) or (PIGC) and (PIGP) and (PIGQ) and (PIGH) and (PIGA) and (DPM2) or (PIGC) and (PIGP) and (PIGA) and (PIGH) and (PIGQ) and (DPM2) or (PIGC) and (PIGQ) and (PIGP) and (PIGA) and (PIGH) and (DPM2) or (PIGC) and (PIGP) and (PIGQ) and (PIGA) and (PIGH) and (DPM2) or (PIGP) and (PIGQ) and (PIGH) and (PIGA) and (DPM2) and (PIGC) or (PIGC) and (PIGP) and (PIGA) and (PIGQ) and (PIGH) and (DPM2)
   Evidence: PMID 10814524, 10907851, 11331941, 11418246, 12655644, 7680492, 8193350, 8407896, 8806613, 9325057, 9463366

52. N-acetylglucosaminylphosphatidylinositol deacetylase, EC 3.5.1.89
   H2O + 6-(N-acetyl-alpha-D-glucosaminyl)-1-phosphatidyl-1D-myo-inositol(1-) → acetate + 6-(alpha-D-glucosaminyl)-1-phosphatidyl-1D-myo-inositol  (cytosol)
   Genes: PIGL
   Evidence: PMID 10085243, 14742432

53. glucosaminylphosphatidyl inositol acetyltransferase
   6-(alpha-D-glucosaminyl)-1-phosphatidyl-1D-myo-inositol + Palmitoyl-CoA (n-C16:0CoA) → CoA + glucosaminyl-acylphosphatidylinositol  (cytosol)
   Genes: PIGW
   Evidence: PMID 14517336
   Note: EC 2.3.-.- NCD

54. RE3273, EC 3.1.4.4
   H2O + 1-phosphatidyl-1D-myo-inositol(1-) ⇌ H+ + phosphatidate(2-) + myo-inositol  (cytosol)
   Genes: PLD2
   Evidence: PMID 3135804

55. RE3273, EC 3.1.4.4
   H2O + 1-phosphatidyl-1D-myo-inositol(1-) ⇌ H+ + phosphatidate(2-) + myo-inositol  (Golgi apparatus)
   Genes: PLD1
   Evidence: PMID 3135804
   Note: IT - changed to 1 h[c]

56. RE1441, EC 2.7.1.68
   ATP + 1-phosphatidyl-1D-myo-inositol(1-) → ADP + H+ + 1-phosphatidyl-1D-myo-inositol 5-phosphate(3-)  (endoplasmic reticulum)
   Genes: (PIP4K2A) or (PIP4K2B) or (PIP4K2C)
   Evidence: PMID 10231032, 10358929, 11493657, 9211928

57. RE1448, EC 3.1.3.67
   H2O + 1-phosphatidyl-1D-myo-inositol 5-phosphate(3-) ⇌ phosphate + 1-phosphatidyl-1D-myo-inositol(1-)  (endoplasmic reticulum)
   Genes: TPTE2
   Evidence: PMID 7556092, 9367831

58. RE3273, EC 3.1.4.4
   H2O + 1-phosphatidyl-1D-myo-inositol(1-) ⇌ H+ + phosphatidate(2-) + myo-inositol  (endoplasmic reticulum)
   Genes: PLD1
   Evidence: PMID 3135804

59. RE2972, EC 2.7.1.137
   ATP + 1-phosphatidyl-1D-myo-inositol 5-phosphate(3-) ⇌ ADP + H+ + phosphatidylinositol 4,5-bisphosphate  (endoplasmic reticulum)
   Genes: (PI4KA) or (PI4KB)
   Evidence: PMID 10358929, 11493657, 9043658, 9211928

60. RE1447, EC 3.1.3.66
   H2O + phosphatidylinositol 4,5-bisphosphate ⇌ phosphate + 1-phosphatidyl-1D-myo-inositol 5-phosphate(3-)  (mitochondrion)
   Genes: OXSM
   Evidence: PMID 11756679, 7556092, 7567999, 9295334, 9356448

61. RE2972, EC 2.7.1.67
   ATP + 1-phosphatidyl-1D-myo-inositol 5-phosphate(3-) → H+ + ADP + phosphatidylinositol 4,5-bisphosphate  (mitochondrion)
   Genes: (PI4KA) or (PI4KB)
   Evidence: PMID 10358929, 11493657, 7961848, 9211928

62. RE1957, EC 2.7.1.68
   ATP + 1-phosphatidyl-1D-myo-inositol 3,5-bisphosphate(5-) → ADP + H+ + 1-phosphatidyl-1D-myo-inositol 3,4,5-trisphosphate(7-)  (endoplasmic reticulum)
   Genes: (PIP4K2A) or (PIP4K2B) or (PIP4K2C)
   Evidence: PMID 10231032, 10358929, 11493657, 9211928
   Note: IT - fixed proton

63. RE3268, EC 3.1.3.67
   H2O + 1-phosphatidyl-1D-myo-inositol 3,4,5-trisphosphate(7-) ⇌ phosphate + 1-phosphatidyl-1D-myo-inositol 3,5-bisphosphate(5-)  (endoplasmic reticulum)
   Genes: TPTE2
   Evidence: PMID 7556092
   Note: IT - fixed proton

Genes: PIGL, PIGB, PIGW, PGAP1, PIGM, PIGX, PIGN, PIGV, PIGO, PIGF, PIGG, PIGZ, PIGK, GPAA1, PIGU, PIGS, PIGT, PIGC, PIGP, PIGH, PIGA, PIGQ, DPM2, PIP5K1B, PIP5K1C, PIP5K1A, PIP4K2A, PIP4K2B, PIP4K2C, OXSM, TPTE2, PI4KA, PI4KB, PIK3CA, PIK3CB, PIK3CG, PIK3C3, PIK3C2A, PIK3C2B, PIK3C2G, MTMR3, MTMR2, PLD2, PLD1